Organism: Homo sapiens

Regulation collected from pathway and interaction resources:
Binding partners, no direction known: PPCDC [HuRI, IntAct; PMID 25416956, 32296183]; ZNF24 [HINT, HuRI, IntAct; PMID 33961781, 32296183]; ZNF446 [HINT, HPRD, HuRI, IntAct, SPIKE; PMID 33961781, 16189514, 20211142, 25416956, 32296183, 17145710]

Intercellular roles and location: intracellular

Target: ZNF232
Identifier: Q9UNY5
Protein name: Zinc finger protein 232